An enzyme

[Reaction]
geranyl diphosphate = (+)-bornyl diphosphate

[Reactions in KEGG]
(+)-Bornyl diphosphate <=> Geranyl diphosphate (R02007)

[Substrates]
geranyl diphosphate

[Products]
(+)-bornyl diphosphate

[Pathways]
Monoterpenoid biosynthesis (map00902)
Metabolic pathways (map01100)
Biosynthesis of secondary metabolites (map01110)

Name of this enzyme: (+)-bornyl diphosphate synthase
EC 5.5.1.8
Class: Isomerases > Intramolecular lyases > Intramolecular lyases (only sub-subclass identified to date)
Systematic name: (+)-bornyl-diphosphate lyase (ring-opening)
Also called: bornyl pyrophosphate synthase (ambiguous); bornyl pyrophosphate synthetase (ambiguous); (+)-bornylpyrophosphate cyclase; geranyl-diphosphate cyclase (ambiguous); (+)-bornyl-diphosphate lyase (decyclizing)

[Comment]
Requires Mg2+. The enzyme from Salvia officinalis (sage) can also use (3R)-linalyl diphosphate or more slowly neryl diphosphate in vitro [3]. The reaction proceeds via isomeration of geranyl diphosphate to (3R)-linalyl diphosphate. The oxygen and phosphorus originally linked to C-1 of geranyl diphosphate end up linked to C-2 of (+)-bornyl diphosphate [3]. cf. EC 5.5.1.22 [(-)-bornyl diphosphate synthase].

[Orthologs]
bornyl diphosphate synthase (K15098)

[History]
EC 5.5.1.8 created 1984, modified 2012

[References]
Croteau R and Karp F. Biosynthesis of monoterpenes: preliminary characterization of bornyl pyrophosphate synthetase from sage (Salvia officinalis) and demonstration that Geranyl pyrophosphate is the preferred substrate for cyclization. Arch Biochem Biophys 198:512-22 (1979) PMID:42356
Croteau R et al. Biosynthesis of monoterpenes: stereochemistry of the coupled isomerization and cyclization of geranyl pyrophosphate to camphane and isocamphane monoterpenes. Arch Biochem Biophys 277:374-81 (1990) PMID:2178556
Croteau R et al. Biosynthesis of monoterpenes. Enantioselectivity in the enzymatic cyclization of  (+)- and (-)-linalyl pyrophosphate to (+)- and (-)-bornyl pyrophosphate. J Biol Chem 261:13438-45 (1986) PMID:3759972
Croteau R et al. Stereochemistry at C-1 of geranyl pyrophosphate and neryl pyrophosphate in the cyclization to (+)- and (-)-bornyl pyrophosphate. J Biol Chem 260:5956-62 (1985) PMID:3997807
Croteau RB et al. Mechanism of the pyrophosphate migration in the enzymatic cyclization of geranyl  and linalyl pyrophosphates to (+)- and (-)-bornyl pyrophosphates. Biochemistry 24:7077-85 (1985) PMID:4084562
McGeady P and Croteau R. Isolation and characterization of an active-site peptide from a monoterpene cyclase labeled with a mechanism-based inhibitor. Arch Biochem Biophys 317:149-55 (1995) PMID:7872777
Wise ML et al. Monoterpene synthases from common sage (Salvia officinalis). cDNA isolation, characterization, and functional expression of (+)-sabinene synthase, 1,8-cineole synthase, and (+)-bornyl diphosphate synthase. J Biol Chem 273:14891-9 (1998) PMID:9614092
Whittington DA et al. Bornyl diphosphate synthase: structure and strategy for carbocation manipulation by a terpenoid cyclase. Proc Natl Acad Sci U S A 99:15375-80 (2002) PMID:12432096
Peters RJ and Croteau RB. Alternative termination chemistries utilized by monoterpene cyclases: chimeric analysis of bornyl diphosphate, 1,8-cineole, and sabinene synthases. Arch Biochem Biophys 417:203-11 (2003) PMID:12941302
